One subsystem of iEC042_1314, a genome-scale metabolic model of Escherichia coli 042: 23 reactions and 24 genes.

- D-Erythrose 4-phosphate + H2O + Phosphoenolpyruvate -> 2-Dehydro-3-deoxy-D-arabino-heptonate 7-phosphate + Phosphate in the cytosol. 3-deoxy-D-arabino-heptulosonate 7-phosphate synthetase (EC 2.5.1.54), encoded by aroF or aroG or aroH. Rhea 14718, 14719; KEGG R01826; MetaNetX MNXR97218.
- 2-Dehydro-3-deoxy-D-arabino-heptonate 7-phosphate -> 3-Dehydroquinate + Phosphate in the cytosol. 3-dehydroquinate synthase (EC 4.2.3.4), encoded by aroB. Rhea 21968, 21970; KEGG R03083; MetaNetX MNXR97447.
- 3-Dehydroquinate -> 3-Dehydroshikimate + H2O in the cytosol. 3-dehydroquinate dehydratase, irreversible (EC 4.2.1.10), encoded by aroD. Rhea 21099, 21097; KEGG R03084; MetaNetX MNXR97449.
- 3-Dehydroshikimate + H+ + NADPH <-> NADP+ + Shikimate in the cytosol. Shikimate dehydrogenase (EC 1.1.1.25, 1.1.1.282), encoded by EC042_1859 or aroE. Rhea 17739, 17738; KEGG R02413; MetaNetX MNXR104378.
- ATP + Shikimate -> ADP + H+ + Shikimate 5-phosphate in the cytosol. Shikimate kinase (EC 2.7.1.71), encoded by aroK or aroL. Rhea 13121, 13122; KEGG R02412; MetaNetX MNXR104379.
- Phosphoenolpyruvate + Shikimate 5-phosphate <-> 5-O-(1-Carboxyvinyl)-3-phosphoshikimate + Phosphate in the cytosol. 3-phosphoshikimate 1-carboxyvinyltransferase (EC 2.5.1.19), encoded by aroA. Rhea 21259, 21257; KEGG R03460; MetaNetX MNXR103226.
- 5-O-(1-Carboxyvinyl)-3-phosphoshikimate -> Chorismate + Phosphate in the cytosol. Chorismate synthase (EC 4.2.3.5), encoded by aroC. Rhea 21020, 21023; KEGG R01714; MetaNetX MNXR96709.
- Chorismate + L-Glutamine -> Anthranilate + L-Glutamate + H+ + Pyruvate in the cytosol. Anthranilate synthase (EC 4.1.3.27), encoded by trpD and trpE. Rhea 21734, 21733; KEGG R00986; MetaNetX MNXR95843.
- Acetyl-CoA + Anthranilate -> N-Acetylanthranilate + CoA in the cytosol. Acetyl-CoA:anthranilate acetyltransferase, encoded by nhoA. Rhea 28551, 28550; MetaNetX MNXR95213.
- Anthranilate + 5-Phospho-alpha-D-ribose 1-diphosphate -> Diphosphate + N-(5-Phospho-D-ribosyl)anthranilate in the cytosol. Anthranilate phosphoribosyltransferase (EC 2.4.2.18), encoded by trpD. Rhea 11771, 11770; KEGG R01073; MetaNetX MNXR95842.
- N-(5-Phospho-D-ribosyl)anthranilate -> 1-(2-Carboxyphenylamino)-1-deoxy-D-ribulose 5-phosphate in the cytosol. Phosphoribosylanthranilate isomerase (irreversible) (EC 5.3.1.24), encoded by trpC. Rhea 21543, 21542; KEGG R03509; MetaNetX MNXR103156.
- 1-(2-Carboxyphenylamino)-1-deoxy-D-ribulose 5-phosphate + H+ -> C'-(3-Indolyl)-glycerol 3-phosphate + CO2 + H2O in the cytosol. Indole-3-glycerol-phosphate synthase (EC 4.1.1.48), encoded by trpC. Rhea 23476, 23479; KEGG R03508; MetaNetX MNXR100814.
- C'-(3-Indolyl)-glycerol 3-phosphate + L-Serine -> Glyceraldehyde 3-phosphate + H2O + L-Tryptophan in the cytosol. Tryptophan synthase (indoleglycerol phosphate) (EC 4.2.1.20), encoded by trpA and trpB. Rhea 10535, 10533; KEGG R02722; MetaNetX MNXR104343.
- H2O + L-Tryptophan <-> Indole + Ammonium + Pyruvate in the cytosol. Tryptophanase (L-tryptophan) (EC 4.1.99.1), encoded by tnaA. Rhea 19556, 19553; KEGG R00673; MetaNetX MNXR104941.
- Indole + L-Serine -> H2O + L-Tryptophan in the cytosol. Tryptophan synthase (indole) (EC 4.2.1.122, 4.2.1.20), encoded by trpA and trpB. Rhea 26436, 26435; KEGG R00674; MetaNetX MNXR104946.
- C'-(3-Indolyl)-glycerol 3-phosphate -> Glyceraldehyde 3-phosphate + Indole in the cytosol. Tryptophan synthase (indoleglycerol phosphate) (EC 4.1.2.8, 4.2.1.20), encoded by trpA and trpB. Rhea 14082, 14081; KEGG R02340; MetaNetX MNXR99889.
- 2-Oxoglutarate + L-Phenylalanine <-> L-Glutamate + Phenylpyruvate in the cytosol. Phenylalanine transaminase (EC 2.6.1.57, 2.6.1.5, 2.6.1.9, 2.6.1.1), encoded by tyrB or aspC or ilvE. Rhea 25153, 25155; KEGG R00694; MetaNetX MNXR126234.
- 2-Oxoglutarate + L-Tyrosine <-> 3-(4-Hydroxyphenyl)pyruvate + L-Glutamate in the cytosol. Tyrosine transaminase (EC 2.6.1.57, 2.6.1.5, 2.6.1.9, 2.6.1.1), encoded by tyrB or aspC. Rhea 15094, 15096; KEGG R00734; MetaNetX MNXR105000.
- Chorismate -> Prephenate in the cytosol. Chorismate mutase (EC 5.4.99.5), encoded by pheA or tyrA. Rhea 13897, 13899; KEGG R01715; MetaNetX MNXR96708.
- NAD+ + Prephenate -> 3-(4-Hydroxyphenyl)pyruvate + CO2 + NADH in the cytosol. Prephenate dehydrogenase (EC 1.3.1.12), encoded by tyrA. Rhea 13872, 13870; KEGG R01728; MetaNetX MNXR103121.
- H+ + Prephenate -> CO2 + H2O + Phenylpyruvate in the cytosol. Prephenate dehydratase (EC 4.2.1.91, 4.2.1.51), encoded by pheA. Rhea 21648, 21649; KEGG R01373; MetaNetX MNXR126086.
- NAD+ + Quinate <-> 3-Dehydroquinate + 2 H+ + NADH in the cytosol. Quinate dehydrogenase (EC 1.1.1.24, 1.1.1.282), encoded by EC042_1859. Rhea 22365, 22367; KEGG R01872; MetaNetX MNXR103398.
- H2O + Phosphotyrosine -> Phosphate + L-Tyrosine in the periplasm. Phospho-L-tyrosine phosphatase (periplasmic), encoded by aphA. Rhea 30866, 30863; MetaNetX MNXR104998.

Genes: nhoA, trpD, trpE, pheA, tyrA, aroC, aroF, aroG, aroH, aroD, aroB, trpC, tyrB, aspC, ilvE, aroA, EC042_1859, aroE, aroK, aroL, aphA, tnaA, trpA, trpB

Subsystem: Tyrosine, Tryptophan, and Phenylalanine Metabolism